A biochemical reaction

Equation
3-Geranyl-3-[(Z)-2-isocyanoethenyl]-1H-indole <=> Hapalindole H

Compounds
3-Geranyl-3-[(Z)-2-isocyanoethenyl]-1H-indole (C21837, C21H24N2)
Hapalindole H (C21838)

This reaction is 3-geranyl-3-[(Z)-2-isocyanoethenyl]-1H-indole cyclase (hapalindole H-forming).
KEGG reaction R12004

Enzymes
hapalindole H synthase (EC 5.5.1.31)

Cross-references
RHEA: 30666
